Caption: . (A) The new amino acid derivatives Fmoc-AA*-OH and the commercially available Fmoc-R5-OH and Fmoc-S5-OH used in this work. (B) The synthetic routes for the key intermediates 5a–g. (C) The synthetic route for Fmoc-AA*-OH 1a–g. Fmoc = fluorenylmethyloxycarbonyl; tBu = tert-butyl; Boc = tert-butyloxycarbonyl; Cbz = benzoxycarbonyl; RT = room temperature; DCM = dichloromethane; LiHMDS = lithium bis(trimethylsilyl)amide; HMPA = hexamethyl phosphoryl triamide; Ph = Benzene; MeCN = acetonitrile.
Paper: A novel peptide stapling strategy enables the retention of ring-closing amino acid side chains for the Wnt/β-catenin signalling pathway †Electronic supplementary information (ESI) available. See DOI: 10.1039/c7sc02420g Click here for additional data file.  . Ye Wu, et al. Chem Sci. 2017 Nov 1;8(11):7368-7373. PMC5672839, F2
Pathway figure: Wnt/Beta-catenin signalling pathway
